GINsim logical model, repository ozlembahar/devo-logic: S1_25Nov


Species
- Hh: levels 0-1; fixed
- Patched: symbol Ptc; levels 0-1. ﻿Hidalgo, A. and Ingham, P. (1990). Cell patterning in the Drosophila segment: spatial regulation of the segment polarity gene patched. Development 110, 291-301   In the embryo, the distribution of Hh is regulated by the receptor Patched (Ptc).  In the absence of Hh binding, Ptc suppresses the function of Smoothened (Smo) (Taipale et al., 2002).  ﻿Although Ptc represses gsb expression in row 4 cells, this regulatory interaction is absent in row 5 cells and both genes are expressed.  ﻿Although Ptc represses gsbexpression in row 4 cells, this regulatory interaction is absent in row 5 cells and b
- Smo: levels 0-1
- Ci: symbol Ci_act; levels 0-1. Cubitus interruptus (Ci) is the downstream transcription factor of Hh signalling (Hosono et al., 2003).  Ci exists in an activatory and an inhbitory forms.  Th node Ci here represents the activatory form. Hh signalling prmotes promotes the development of VM and FB via Ci (Azpiazu et al., 1996 ; Reichmann et al.,1998).
- Ci: symbol Ci_rep; levels 0-1. Cubitus interruptus (Ci) is the downstream transcription factor of Hh signalling (Hosono et al., 2003).  Ci exists in an activatory and an inhbitory forms.  Th node Ci here represents the activatory form. Hh signalling prmotes promotes the development of VM and FB via Ci (Azpiazu et al., 1996 ; Reichmann et al.,1998).
- Wg: levels 0-1; fixed
- Fz: levels 0-1
- Arm: levels 0-1
- Pan: levels 0-1
- Epidermal growth factor receptor: symbol Egfr; levels 0-1; fixed. DER (Drosophila Epidermal growth factor Receptor homolog), has been shown to fulfill multiple roles during  development. In the embryo, it plays a role in the establishment of ventral ectodermal fates and differentiation of the midline glial cells (Raz and Shilo, 1991, 1992), Malpighian tubule development (Baumann and Skaer, 1993), germ-band retraction, and head development (Schejter and Shilo, 1989; Clifford and Schiipbach 1990).  During imaginal disc development, DER was shown to be essential for the proliferation of disc cells (Clifford and  Schfpbach, 1990), vein and bristle formation in t
- Rolled or MAPK, dpERK: symbol Rl; levels 0-1. Rolled (RL) is essential to the proper functioning of the RAS signalling pathway. After phosphorylation by  DSOR1 and translocation in the nucleus, RL phosphorylates PNT, enabling it to activate pathway target genes.   Cells with a loss of function in rolled, as expected, produce the same cell-death phenotype as seen in an EGF loss of function [43]
- Pointed: symbol Pnt; levels 0-1
- pGro: levels 0-1
- Gro: levels 0-1
- wg: levels 0-1. ﻿Li, X,, and Nol], M. (2993). Role of the goosebezry gene in Drosw~hila ernbryos: Maintenance of wiug/es's expression by a wingles.~-gooseb¢r±y autoregulatory loop. EMBO [ 12, 4499-- 4509.
- en: levels 0-1
- hh: levels 0-1. Hh plays role in delimination of row 6 NBs.()
- vnd: levels 0-1. ﻿﻿vnd begins to exert its influence on Nb specification as early as the proneural cluster ﻿stage as, in addition to activation of AS-C (Skeath et al. 1994), it also controls activation of two other genes, hkb and svp, in the proneural clusters.   We find that in vnd embryos, intermediate column markers are ectopically expressed in the ventral column. Ind is detected in both ventral and intermediate column neuroectoderm (Fig. 3B; Table 1) and neuroblasts (Fig. 3E; Table 1), although because some ventral neuroblasts do not form in vnd embryos, the intermediate column neu- roblasts often shift to
- ind: levels 0-1
- Dr: levels 0-1. ﻿where the msh domain is patterned due to repression of dpp  Transient: The initial msh expression in the dorsal neuroectoderm was transient and largely disappeared by late stage 9  ﻿Strong repression of ind in dorsal neuro- ectodermal cells near the epidermal source of Dpp relieves Ind-dependent repression ofmsh in adorsal-most stripe ofneuroectodermal cells. Con- sistent with these genetic findings, biochemical studies have identified SEs mediating BMP re- pression in cis-regulatory modules (CRMs) of the msh versus ind genes. Mad/Med/Shn complexes bind with higher affinity to an SE site in t
- svp: levels 0-1. ﻿vnd controls activation of two other genes, hkb and svp, in the proneural clusters doi:10.1101/gad.12.22.3613Genes & Dev. 1998. 12: 3613-3624Cold Spring Harbor Laboratory Press ﻿normal svp expression is lack- ing in the mutant in the ventral proneural cluster c5-2 (A,B), also lacking is a svp- expressing Nb 5-2 (C,D); at stage 10, all the svp-expressing ventral Nbs 4-1, 5-2, and 7-1 are missing (E,F).
- ac: levels 0-1. ﻿﻿﻿﻿Arm and dTcf regulate the transcriptional activation of numerous target genes [3,8,9] (https://doi.org/10.1371/journal.pone.0003893)  Achaete (Ac) is repressed in the neurecto- derm and neuroblasts by Ind. We find that the ac protein is first expressed in a segmentally repeating pattern of clusters of 5-7 ectodermal cells arranged in columns along the ventral neuroectoderm. Even though 5-7 cells initially express ac protein only one, the NB, retains ac protein expression, while the other cells rapidly lose ac protein expression.    Genetic interaction and molecular experiments indicate tha
- NB7_1: levels 0-1. ﻿Targeted ectopic expression of Vnd promotes ventral-like fates in intermediate and dorsal Nbs and in their progeny
- NB7_4: levels 0-1. Beginning at stage 10, msh expression was re-initiated in many dorsal S3-S5 NBs and their putative neuroectodermal proneural clusters
- NB5_6: levels 0-1
- NB5_3: levels 0-1. ﻿Loss of ind function results in loss of intermediate-column neuroblasts and intermediate-column-derived neurons
- NB5_2: levels 0-1

Logical rules
- Patched: level 1 if not Hh; otherwise 0
   inputs: Hh (inhibits)
   PMID 12192414
- Smo: level 1 if not Ptc; otherwise 0
   inputs: Patched (inhibits)
- Ci (Ci_act): level 1 if Smo and not en; otherwise 0
   inputs: Smo (activates), en (inhibits)
   PMID 8985186, PMID 9435291
- Ci (Ci_rep): level 1 if not Smo and not en; otherwise 0
   inputs: Smo (inhibits), en (inhibits)
   PMID 8985186, PMID 9435291
- Fz: level 1 if Wg; otherwise 0
   inputs: Wg (activates)
- Arm: level 1 if Fz; otherwise 0
   inputs: Fz (activates)
- Pan: level 1 if Arm; otherwise 0
   inputs: Arm (activates)
- Rolled or MAPK, dpERK: level 1 if Egfr; otherwise 0
   inputs: Epidermal growth factor receptor (activates)
   PMID 16600911
- Pointed: level 1 if Rl; otherwise 0
   inputs: Rolled or MAPK, dpERK (activates)
- pGro: level 1 if Rl or pGro; otherwise 0
   inputs: pGro (activates), Rolled or MAPK, dpERK (activates)
- Gro: level 1 if not pGro; otherwise 0
   inputs: pGro (inhibits)
- wg: level 1 if Ci_act and not Ci_rep; otherwise 0
   inputs: Ci (Ci_rep) (inhibits), Ci (Ci_act) (activates)
- en: level 1 if Pan; otherwise 0
   inputs: Pan (activates)
- hh: level 1 if en and not Ci_rep; otherwise 0
   inputs: Ci (Ci_rep) (inhibits), en (activates)
- vnd: level 1 if Pnt and not ind; otherwise 0
   inputs: Pointed (activates), ind (inhibits)
- ind: level 1 if not vnd and not Gro; otherwise 0
   inputs: Gro (inhibits), vnd (inhibits)
- Dr: level 1 if not vnd and not ind; otherwise 0
   inputs: vnd (inhibits), ind (inhibits)
- svp: level 1 if vnd; otherwise 0
   inputs: vnd (activates)
- ac: level 1 if not ind and (vnd or Pan); otherwise 0
   inputs: Pan (activates), vnd (activates), ind (inhibits)
- NB7_1: level 1 if en and vnd and ac; otherwise 0
   inputs: ac (activates), vnd (activates), en (activates)
- NB7_4: level 1 if en and ac and Dr; otherwise 0
   inputs: ac (activates), Dr (activates), en (activates)
- NB5_6: level 1 if wg and Dr; otherwise 0
   inputs: wg (activates), Dr (activates)
- NB5_3: level 1 if wg and ind; otherwise 0
   inputs: wg (activates), ind (activates)
- NB5_2: level 1 if wg and vnd and svp; otherwise 0
   inputs: wg (activates), svp (activates), vnd (activates)